RAB3GAP2 (RAB3 GTPase activating protein subunit 2 (non-catalytic))
Signalling relations curated in SPIKE. Organism: Homo sapiens.

- Interacts with: MAP1LC3A [PMID 20562859]; GSTK1 (Y2H) [PMID 17145710, 17353931]; GABARAPL1 [PMID 20562859]; PTP4A3 (Y2H) [PMID 17145710, 17353931]; ARF6 (Y2H) [PMID 17145710]